Causal activity model. Organism: Mus musculus.

1. activity of Scrib [loss-of-function mutant phenotype: PMID 21515572]
   is causally upstream of or within step 2 (neural tube closure) [loss-of-function mutant phenotype: PMID 21515572]
2. neural tube closure
   occurs in: neural tube [PMID 21515572]
3. activity of Scrib [loss-of-function mutant phenotype: PMID 21515572]
   is causally upstream of or within step 4 (post-anal tail morphogenesis) [loss-of-function mutant phenotype: PMID 21515572]
4. post-anal tail morphogenesis
   occurs in: tail [PMID 21515572]
5. activity of Scrib [genetic interaction: PMID 21515572]
   is causally upstream of or within step 6 (neural tube closure) [genetic interaction: PMID 21515572]
6. neural tube closure
   occurs in: neural tube [PMID 21515572]
7. activity of Scrib [genetic interaction: PMID 21515572]
   is causally upstream of or within step 8 (post-anal tail morphogenesis) [genetic interaction: PMID 21515572]
8. post-anal tail morphogenesis
   occurs in: tail [PMID 21515572]
9. activity of Scrib [loss-of-function mutant phenotype: PMID 21515572]
   is causally upstream of or within step 10 (inner ear receptor cell stereocilium organization) [loss-of-function mutant phenotype: PMID 21515572]
10. inner ear receptor cell stereocilium organization
   occurs in: cochlear inner hair cell [PMID 21515572]; cochlea [PMID 21515572]
11. activity of Casp3 [loss-of-function mutant phenotype: PMID 21515572]
   is causally upstream of or within step 12 (anterior neural tube closure) [loss-of-function mutant phenotype: PMID 21515572]
12. anterior neural tube closure
   occurs in: neural tube [PMID 21515572]
13. activity of Hsd17b7 [mutant phenotype: PMID 21515572]
   is causally upstream of or within embryonic skeletal system development [mutant phenotype: PMID 21515572]
14. activity of Hsd17b7 [mutant phenotype: PMID 21515572]
   is causally upstream of or within nervous system development [mutant phenotype: PMID 21515572]
15. activity of Hsd17b7 [mutant phenotype: PMID 21515572]
   is causally upstream of or within step 16 (cell differentiation) [mutant phenotype: PMID 21515572]
16. cell differentiation
   occurs in: central nervous system [PMID 21515572]
17. activity of Irf6 [loss-of-function mutant phenotype: PMID 21515572]
   is causally upstream of or within roof of mouth development [loss-of-function mutant phenotype: PMID 21515572]
18. activity of Ccdc39 [loss-of-function mutant phenotype: PMID 21515572]
   is causally upstream of or within cerebrospinal fluid circulation [loss-of-function mutant phenotype: PMID 21515572]
19. activity of Grhl2 [loss-of-function mutant phenotype: PMID 21515572]
   is causally upstream of or within step 20 (anterior neural tube closure) [loss-of-function mutant phenotype: PMID 21515572]
20. anterior neural tube closure
   occurs in: neural tube [PMID 21515572]
21. activity of Tubb2b [loss-of-function mutant phenotype: PMID 21515572]
   is causally upstream of or within step 22 (embryonic brain development) [loss-of-function mutant phenotype: PMID 21515572]
22. embryonic brain development
   occurs in: brain [PMID 21515572]

Gene products: Casp3, Ccdc39, Grhl2, Hsd17b7, Irf6, Scrib, Tubb2b

Model: ENU mutations in mouse - PMID:21515572 - KRC